Equation: 6-carboxy-5,6,7,8-tetrahydropterin + H(+) = 7-carboxy-7-carbaguanine + NH4(+)
Left side:
- 6-carboxy-5,6,7,8-tetrahydropterin [5,6,7,8-tetrahydropterin-6-carboxylate]: CHEBI:61032; formula C7H8N5O3, charge -1; SMILES Nc1nc2c(c(=O)[nH]1)NC(C(=O)[O-])CN2
- H(+) [hydron]: CHEBI:15378; formula H, charge 1; SMILES [H+]
Right side:
- 7-carboxy-7-carbaguanine [7-carboxylato-7-deazaguanine]: CHEBI:61036; formula C7H5N4O3, charge -1; SMILES Nc1nc2[nH]cc(C(=O)[O-])c2c(=O)[nH]1
- NH4(+) [ammonium]: CHEBI:28938; formula H4N, charge 1; SMILES [NH4+]
Reaction SMILES (left to right): NC1=NC2=C(NC(C(=O)[O-])CN2)C(=O)N1.[H+]>>N/C1=N/C2=C(C(=O)N1)C(C(=O)[O-])=CN2.[H][N+]([H])([H])[H]
Status: approved, chemically balanced.

Enzymes curated in Swiss-Prot (40 proteins, 40 organisms):
- Bacillus subtilis (strain 168): queE (O31677; experimental; PMID:19354300, PMID:23194065)
- Burkholderia multivorans (strain ATCC 17616 / 249): queE (A0A0H3KB22; experimental; PMID:24362703)
- Agrobacterium fabrum (strain C58 / ATCC 33970) (Agrobacterium tumefaciens (strain C58)): queE (A9CF16; by sequence model)
- Aquifex aeolicus (strain VF5): queE (O67826; by sequence model)
- Archaeoglobus fulgidus (strain ATCC 49558 / DSM 4304 / JCM 9628 / NBRC 100126 / VC-16): queE (O29808; by sequence model)
- Bacillus cereus (strain ATCC 14579 / DSM 31 / CCUG 7414 / JCM 2152 / NBRC 15305 / NCIMB 9373 / NCTC 2599 / NRRL B-3711): queE (Q81G67; by sequence model)
- Bacteroides thetaiotaomicron (strain ATCC 29148 / DSM 2079 / JCM 5827 / CCUG 10774 / NCTC 10582 / VPI-5482 / E50): queE (Q89ZC3; by sequence model)
- Bordetella pertussis (strain Tohama I / ATCC BAA-589 / NCTC 13251): queE (Q7VVJ8; by sequence model)
- Bradyrhizobium diazoefficiens (strain JCM 10833 / BCRC 13528 / IAM 13628 / NBRC 14792 / USDA 110): queE (Q89SC0; by sequence model)
- Buchnera aphidicola subsp. Schizaphis graminum (strain Sg): queE (Q8K9D9; by sequence model)
- Campylobacter jejuni subsp. jejuni serotype O:2 (strain ATCC 700819 / NCTC 11168): queE (Q0PBX7; by sequence model)
- Caulobacter vibrioides (strain ATCC 19089 / CIP 103742 / CB 15) (Caulobacter crescentus): queE (Q9A3P3; by sequence model)
- Chlorobaculum tepidum (strain ATCC 49652 / DSM 12025 / NBRC 103806 / TLS) (Chlorobium tepidum): queE (Q8KFK8; by sequence model)
- Clostridium acetobutylicum (strain ATCC 824 / DSM 792 / JCM 1419 / IAM 19013 / LMG 5710 / NBRC 13948 / NRRL B-527 / VKM B-1787 / 2291 / W): queE (Q97D55; by sequence model)
- Escherichia coli (strain K12): queE (P64554; by sequence model)
- Escherichia coli O157:H7: queE (P64555; by sequence model)
- Flavobacterium psychrophilum (strain ATCC 49511 / DSM 21280 / CIP 103535 / JIP02/86): queE (A6H1N2; by sequence model)
- Geobacter sulfurreducens (strain ATCC 51573 / DSM 12127 / PCA): queE (Q74CF3; by sequence model)
- Gloeobacter violaceus (strain ATCC 29082 / PCC 7421): queE (Q7NCE3; by sequence model)
- Haemophilus influenzae (strain ATCC 51907 / DSM 11121 / KW20 / Rd): queE (P45097; by sequence model)
- Halobacterium salinarum (strain ATCC 29341 / DSM 671 / R1): queE (B0R9W6; by sequence model)
- Hyperthermus butylicus (strain DSM 5456 / JCM 9403 / PLM1-5): queE (A2BJ90; by sequence model)
- Koribacter versatilis (strain Ellin345): queE (Q1IHK7; by sequence model)
- Leptospira interrogans serogroup Icterohaemorrhagiae serovar Lai (strain 56601): queE (Q8EZ24; by sequence model)
- Methanocaldococcus jannaschii (strain ATCC 43067 / DSM 2661 / JAL-1 / JCM 10045 / NBRC 100440) (Methanococcus jannaschii): queE (Q59039; by sequence model)
- Methanopyrus kandleri (strain AV19 / DSM 6324 / JCM 9639 / NBRC 100938): queE (Q8TX58; by sequence model)
- Methanosarcina acetivorans (strain ATCC 35395 / DSM 2834 / JCM 12185 / C2A): queE (Q8TIF5; by sequence model)
- Methanospirillum hungatei JF-1 (strain ATCC 27890 / DSM 864 / NBRC 100397 / JF-1): queE (Q2FS67; by sequence model)
- Methanothermobacter thermautotrophicus (strain ATCC 29096 / DSM 1053 / JCM 10044 / NBRC 100330 / Delta H) (Methanobacterium thermoautotrophicum): queE (O27295; by sequence model)
- Neisseria meningitidis serogroup B (strain ATCC BAA-335 / MC58): queE (Q9K0Q5; by sequence model)
- Nitratidesulfovibrio vulgaris (strain ATCC 29579 / DSM 644 / CCUG 34227 / NCIMB 8303 / VKM B-1760 / Hildenborough) (Desulfovibrio vulgaris): queE (Q728E5; by sequence model)
- Prochlorococcus marinus (strain SARG / CCMP1375 / SS120): queE (Q7V9H9; by sequence model)
- Pyrobaculum aerophilum (strain ATCC 51768 / DSM 7523 / JCM 9630 / CIP 104966 / NBRC 100827 / IM2): queE (Q8ZZZ0; by sequence model)
- Rhodopirellula baltica (strain DSM 10527 / NCIMB 13988 / SH1): queE (Q7UVG8; by sequence model)
- Rhodospirillum rubrum (strain ATCC 11170 / ATH 1.1.1 / DSM 467 / LMG 4362 / NCIMB 8255 / S1): queE (Q2RSY6; by sequence model)
- Rickettsia prowazekii (strain Madrid E): queE (Q9ZCV2; by sequence model)
- Shigella flexneri: queE (P64556; by sequence model)
- Synechocystis sp. (strain ATCC 27184 / PCC 6803 / Kazusa): queE (P73667; by sequence model)
- Thermococcus kodakarensis (strain ATCC BAA-918 / JCM 12380 / KOD1) (Pyrococcus kodakaraensis (strain KOD1)): queE (Q5JGE6; by sequence model)
- Thermoplasma acidophilum (strain ATCC 25905 / DSM 1728 / JCM 9062 / NBRC 15155 / AMRC-C165): queE (Q9HII0; by sequence model)

Literature: PMID:19354300

Enzyme classification: EC 4.3.99.3, 7-carboxy-7-deazaguanine synthase
Cross-references: MetaCyc RXN0-6575
Rhea entry RHEA:27974.
